LPS lipid A biosynthesis in Serratia proteamaculans (strain 568)

Class: Bacterial outer membrane biogenesis

Member: Bifunctional protein GlmU, gene glmU (Spro_0010), UniProt A8G7N0, EC 2.7.7.23, 2.3.1.157
  alpha-D-glucosamine 1-phosphate + acetyl-CoA = N-acetyl-alpha-D-glucosamine 1-phosphate + CoA + H(+) [RHEA:13725]
  N-acetyl-alpha-D-glucosamine 1-phosphate + UTP + H(+) = UDP-N-acetyl-alpha-D-glucosamine + diphosphate [RHEA:13509]
  Cofactors: Mg(2+)
  Location: Cytoplasm
  Function: Catalyzes the last two sequential reactions in the de novo biosynthetic pathway for UDP-N-acetylglucosamine (UDP-GlcNAc). The C-terminal domain catalyzes the transfer of acetyl group from acetyl coenzyme A to glucosamine-1-phosphate (GlcN-1-P) to produce N-acetylglucosamine-1-phosphate (GlcNAc-1-P), which is converted into UDP-GlcNAc by the transfer of uridine 5-monophosphate (from uridine 5-triphosphate), a reaction catalyzed by the N-terminal domain.
  Evidence for the pathway: by sequence model
